Pathway: polypeptide chain elongation
Organism: Pseudomonas putida (strain W619)

Class: Protein biosynthesis

Member: Elongation factor P, gene efp (PputW619_1468), UniProt B1J4V1
  Location: Cytoplasm
  Function: Involved in peptide bond synthesis. Stimulates efficient translation and peptide-bond synthesis on native or reconstituted 70S ribosomes in vitro. Probably functions indirectly by altering the affinity of the ribosome for aminoacyl-tRNA, thus increasing their reactivity as acceptors for peptidyl transferase.
  Evidence for the pathway: by sequence model
